Text mining of the figure suggests these Homo sapiens genes: FAAP24, FANCM, FANCB, FANCA, FANCC, FANCE, FANCF, FANCG, FANCL, FANCD2, FANCI
Text mining of the figure suggests these Mus musculus genes: Faap24, Fancm, Fancb, Fanca, Fancc, Fance, Fancf, Fancg, Fancl, Fancd2, Fanci, fa

Caption: Mechanism of DNA damage repair by the FA pathway. By targeting FANCM, FAAP24 forms the FANCM-FAAP24 complex, which recognizes DNA ICL and promotes the recruitment of the FA core complex to the DNA damage site. Subsequently, the FA core complex and FANCT mediate monoubiquitination of the ID2 complex. Mono-ubiquitinated ID2 activates the downstream FA gene to coordinate nucleolytic incision, TLS and HR, the three key DNA repair processes that ultimately complete DNA damage repair. By Figdraw (www.figdraw.com). FA, Fanconi anemia; ICL, interstrand cross-linking; ID2, FANCI-FANCD2; TLS, trans lesion synthesis; HR, homologous recombination
Paper: Potential role of Fanconi anemia pathway in the pathogenesis of endometrial cancer (Review). Mengmeng Yao, et al. Mol Med Rep. 2025 Nov;32(5). PMC12404022, F1
Pathway figure: DNA damage repair by the FA pathway
